N-(4-tert-butylphenyl)-4-(3-chloropyridin-2-yl)tetrahydropyrazine-1(2H)-carboxamide
Mus musculus, Comparative Toxicogenomics Database, MeSH C475772

Interactions in context:
- [N-(4-tert-butylphenyl)-4-(3-chloropyridin-2-yl)tetrahydropyrazine-1(2H)-carboxamide co-treated with Capsaicin] results in decreased expression of ADRB3 protein (PMID 39800145)
- N-(4-tert-butylphenyl)-4-(3-chloropyridin-2-yl)tetrahydropyrazine-1(2H)-carboxamide inhibits the reaction [Acids results in increased secretion of CALCA protein] (PMID 20100279)
- [N-(4-tert-butylphenyl)-4-(3-chloropyridin-2-yl)tetrahydropyrazine-1(2H)-carboxamide co-treated with Capsaicin] results in decreased expression of CKMT2 protein (PMID 39800145)
- [N-(4-tert-butylphenyl)-4-(3-chloropyridin-2-yl)tetrahydropyrazine-1(2H)-carboxamide co-treated with Capsaicin] results in increased expression of TRPV1 protein (PMID 39800145)

Effects on cell and tissue processes:
- N-(4-tert-butylphenyl)-4-(3-chloropyridin-2-yl)tetrahydropyrazine-1(2H)-carboxamide inhibits the reaction [[TRPV1 protein results in increased susceptibility to sodium persulfate] which results in increased positive regulation of cytosolic calcium ion concentration], in HEK293 Cells (PMID 30738091)
